Candidate Homo sapiens genes, from OCR of the figure and alias matching: CASP3, MAPK8, TRADD, MAPK9, CASP8, NFKB1, CASP9, MAPK10, CASP4, TNFRSF1B, CASP7, CASP10, NFKB2, CASP6, CASP12, TRAF5, CASP5, TNFRSF1A, CASP2, TRAF3, TRAF6, TRAF1, TRAF2, REL, RELA, CASP14, CASP1, TNF, TRAF7, TRAF4, RELB

Caption: TNF-α can bind with either of its receptors and initiate several pathways: activation of NFκB dependent signaling can lead to beneficial effects [, ]. Activation of c-Jun N-terminal kinase (JNK) pathway may lead to either beneficial or harmful effects []. The activation of caspase dependent signaling typically leads to apoptotic mediated cell death in neurons [].
Paper: Targeting TNF-alpha to elucidate and ameliorate neuroinflammation in neurodegenerative diseases. Kathryn A. Frankola, et al. CNS Neurol Disord Drug Targets. ;10(3):391-403. PMC4663975, F2
Pathway figure: Targeting TNF-alpha to elucidate and ameliorate neuroinflammation in neurodegenerative diseases
